Pathway: isopentenyl diphosphate biosynthesis via DXP pathway
Organism: Heliobacterium modesticaldum (strain ATCC 51547 / Ice1)

Class: Isoprenoid biosynthesis

Sub-pathway: isopentenyl diphosphate from 1-deoxy-D-xylulose 5-phosphate
Step 1 of 6: 1-deoxy-D-xylulose 5-phosphate reductoisomerase, gene dxr (Helmi_21950), UniProt B0THN7, EC 1.1.1.267
  1-deoxy-D-xylulose 5-phosphate + NADPH + H(+) => 2-C-methyl-D-erythritol 4-phosphate + NADP(+) [RHEA:13717]
  Cofactors: Mg(2+), Mn(2+)
  Function: Catalyzes the NADPH-dependent rearrangement and reduction of 1-deoxy-D-xylulose-5-phosphate (DXP) to 2-C-methyl-D-erythritol 4-phosphate (MEP).
  Evidence for the pathway: by sequence model
Step 3 of 6: 4-diphosphocytidyl-2-C-methyl-D-erythritol kinase, gene ispE (Helmi_11920), UniProt B0TB90, EC 2.7.1.148
  4-CDP-2-C-methyl-D-erythritol + ATP = 4-CDP-2-C-methyl-D-erythritol 2-phosphate + ADP + H(+) [RHEA:18437]
  Evidence for the pathway: by sequence model
